1,2-dihydroxy-1,2-dihydronaphthalene
Mus musculus, Comparative Toxicogenomics Database, MeSH C042334

Interactions in context:
- [EPHX1 protein results in increased metabolism of naphthalene] which results in increased chemical synthesis of 1,2-dihydroxy-1,2-dihydronaphthalene (PMID 18363382, 26840748)
